ShaD (shaD, PA1057); also called phaE

Organism: Pseudomonas aeruginosa PAO1
Location: Unknown
General function: cation transport, sodium ion transmembrane transport
Specific function: cation transmembrane transporter activity, sodium:proton antiporter activity

Gene Ontology
Component: integral component of membrane
Function: cation transmembrane transporter activity; sodium:proton antiporter activity
Process: cation transport; sodium ion transmembrane transport